Drug: Metrizamide (JAN/USAN/INN)
KEGG drug D01311
Also called: Amipaque (TN)

Properties:
- Formula: C18H22I3N3O8
- Exact mass: 788.8541
- Mol weight: 789.10

Efficacy:
- Diagnostic aid (radiopaque medium)

Classification:
- Anatomical Therapeutic Chemical (ATC) classification > V VARIOUS > V08 CONTRAST MEDIA > V08A X-RAY CONTRAST MEDIA, IODINATED > V08AB Watersoluble, nephrotropic, low osmolar X-ray contrast media > V08AB01 Metrizamide

Comment:
- ATC code: V08AB01

Cross-references:
- CAS: 31112-62-6
- PubChem: 7848374
- ChEBI: 31841
- LigandBox: D01311
- J-GLOBAL: J3.488F
